Organism: Homo sapiens
Source: DisGeNet, disease

Members (27):
- FOXRED1, MT-ND1, MT-ND3, MT-ND5, MT-ND6, NDUFA1, NDUFA11, NDUFAF1, NDUFAF2, NDUFAF3, NDUFAF4, NDUFAF5, NDUFAF6, NDUFB11, NDUFB3, NDUFB9, NDUFS1, NDUFS2, NDUFS3, NDUFS4, NDUFS6, NDUFS7, NDUFV1, NDUFV2, NUBPL, TIMMDC1, TMEM126B

Category: MITOCHONDRIAL COMPLEX I DEFICIENCY